carotenoid-9',10'-cleaving dioxygenase
Rhea reaction RHEA:26389

Enzyme classification: EC 1.13.11.71, carotenoid-9',10'-cleaving dioxygenase
Equation: all-trans-beta-carotene + O2 = beta-ionone + all-trans-10'-apo-beta-carotenal
Left side:
- all-trans-beta-carotene [β-carotene]: CHEBI:17579; formula C40H56, charge 0; SMILES CC1=C(/C=C/C(C)=C/C=C/C(C)=C/C=C/C=C(C)/C=C/C=C(C)/C=C/C2=C(C)CCCC2(C)C)C(C)(C)CCC1
- O2 [dioxygen]: CHEBI:15379; formula O2, charge 0; SMILES O=O
Right side:
- beta-ionone [β-ionone]: CHEBI:32325; formula C13H20O, charge 0; SMILES CC(=O)/C=C/C1=C(C)CCCC1(C)C
- all-trans-10'-apo-beta-carotenal [10'-apo-β-carotenal]: CHEBI:53153; formula C27H36O, charge 0; SMILES CC1=C(/C=C/C(C)=C/C=C/C(C)=C/C=C/C=C(C)/C=C/C=O)C(C)(C)CCC1
Reaction SMILES (left to right): CC1=C(/C=C/C(C)=C/C=C/C(C)=C/C=C/C=C(C)/C=C/C=C(C)/C=C/C2=C(C)CCCC2(C)C)C(C)(C)CCC1.O=O>>CC(=O)/C=C/C1=C(C)CCCC1(C)C.[H]C(=O)/C=C/C(C)=C/C=C/C=C(C)/C=C/C=C(C)/C=C/C1=C(C)CCCC1(C)C
Status: approved, chemically balanced.
Gene Ontology function: GO:0102076 beta,beta-carotene-9',10'-cleaving oxygenase activity
Cross-references: Reactome R-HSA-5164399.2; MetaCyc RXN-10741; KEGG R10559

Enzymes curated in Swiss-Prot (5 proteins, 5 organisms):
- Mus musculus (Mouse): Bco2, Carotenoid-cleaving dioxygenase, mitochondrial (Q99NF1; physiological direction left-to-right; experimental; PMID:11278918, PMID:21106934)
- Mustela putorius furo (European domestic ferret) (Mustela furo): BCO2, Carotenoid-cleaving dioxygenase, mitochondrial (Q6QT07; physiological direction left-to-right; experimental; PMID:16672231)
- Homo sapiens (Human): BCO2, Carotenoid-cleaving dioxygenase, mitochondrial (Q9BYV7; physiological direction left-to-right; by similarity)
- Macaca fascicularis (Crab-eating macaque) (Cynomolgus monkey): BCO2, Carotenoid-cleaving dioxygenase, mitochondrial (Q8HXG8; physiological direction left-to-right; by similarity)
- Pongo abelii (Sumatran orangutan) (Pongo pygmaeus abelii): BCO2, Carotenoid-cleaving dioxygenase, mitochondrial (Q5RF16; physiological direction left-to-right; by similarity)

Literature: PMID:15983114, PMID:11278918, PMID:14704328, PMID:21106934, PMID:21302131, PMID:16672231, PMID:25002123, PMID:24106281
